An enzyme

Name of this enzyme: Deleted entry
EC 3.5.1.37
Class: Hydrolases > Acting on carbon-nitrogen bonds, other than peptide bonds > In linear amides

Comment
  Deleted entry: 4-L-aspartylglycosylamine amidohydrolase. Identical with EC 3.5.1.26 N4-(beta-N-acetylglucosaminyl)-L-asparaginase

History
  EC 3.5.1.37 created 1972, deleted 1976
